OptFlux repository model iAbaylyiV4: Pyrimidine metabolism
Organism: Acinetobacter baylyi ADP1
2 reactions and 2 genes.
The model file names no subsystems; reactions are grouped by the subsystem or pathway that their identifiers have in BiGG, VMH, KEGG or MetaCyc, so a group may be only a fragment of its pathway.

reaction | equation | compartment | EC | gene rule | PMID
CMPKI-RXN: cmp kinase | cmp + atp ⇌ cdp + adp | cytosol | - | cmk | -
RXN0-383: ctp pyrophosphorylase | ctp + h2o → cmp + pyrophosphate | cytosol | - | mazG | -